L-asparagine biosynthesis in Escherichia coli O9:H4 (strain HS)

Class: Amino-acid biosynthesis

Sub-pathway: L-asparagine from L-aspartate (ammonia route)
Step 1 of 1: Aspartate--ammonia ligase, gene asnA (EcHS_A3960), UniProt A8A6K7, EC 6.3.1.1
  L-aspartate + NH4(+) + ATP = L-asparagine + AMP + diphosphate + H(+) [RHEA:11372]
  Location: Cytoplasm
  Evidence for the pathway: by sequence model
